# SgaR regulon

Organism: Aeromonas salmonicida subsp. salmonicida A449
Source: RegPrecise 3
Regulator type: Transcription factor
Regulation mode: repressor
Size: 4 genes in 2 operons
Method: comparative genomics reconstruction; positions are relative to the first gene's start codon

Regulated operons:
- sgaR. Sites: ACCAGATAGCGCTAACATGG at -167 (score 4.6); TTGTGATAGCGCTATCATTT at -145 (score 6.3). Genes: sgaR (ASA_4215): Ascorbate utilization transcriptional regulator SgaR, LacI family.
- sgaA-sgaB-sgaT. Sites: AAATGATAGCGCTATCACAA at -127 (score 6.3); CCATGTTAGCGCTATCTGGT at -105 (score 4.6). Genes: sgaA (ASA_4216): Ascorbate-specific PTS system, EIIA component (EC 2.7.1.-); sgaB (ASA_4217): Ascorbate-specific PTS system, EIIB component (EC 2.7.1.69); sgaT (ASA_4218): Ascorbate-specific PTS system, EIIC component.

Biological process: Ascorbate utilization
Effector: Ascorbate-6-phosphate
Regulator family: LacI
Regulator locus tag: ASA_4215
Regulog: SgaR - Psychromonadaceae/Aeromonadales
